# (3R)-3-hydroxyhexanoyl-[acyl-carrier-protein]:NADP+ oxidoreductase
KEGG reaction R04953

[Equation]
(3R)-3-Hydroxyhexanoyl-[acyl-carrier protein] + NADP+ <=> 3-Oxohexanoyl-[acp] + NADPH + H+

[Compounds]
NADPH (C00005, C21H30N7O17P3)
NADP+ (C00006, C21H29N7O17P3)
H+ (C00080, H)
3-Oxohexanoyl-[acp] (C05746, C6H9O2SR)
(3R)-3-Hydroxyhexanoyl-[acyl-carrier protein] (C05747, C6H11O2SR)

[Substrate-product pairs]
NADPH / NADP+ (RC00001)
3-Oxohexanoyl-[acp] / (3R)-3-Hydroxyhexanoyl-[acyl-carrier protein] (RC00029)

[Pathways]
Fatty acid biosynthesis (map00061)
Metabolic pathways (map01100)
Fatty acid metabolism (map01212)

[Modules]
Fatty acid biosynthesis, elongation (M00083)

[Enzymes]
3-oxoacyl-[acyl-carrier-protein] reductase (EC 1.1.1.100)
fatty-acid synthase system (EC 2.3.1.85)
fatty-acyl-CoA synthase system (EC 2.3.1.86)
(EC 1.1.1.-)
(EC 2.3.1.-)

[Orthologs]
3-oxoacyl-[acyl-carrier protein] reductase (fabG, OAR1, K00059): budding yeast OAR1; Arabidopsis AT1G24360, AT3G03980, AT3G04000, AT4G13180, AT5G18210; E. coli fabG
fatty acid synthase, animal type (FASN, K00665): human FASN
fatty acid synthase subunit alpha, fungi type (FAS2, K00667): budding yeast FAS2
fatty acid synthase, bacteria type (fas, K11533)
carbonyl reductase 4 / 3-oxoacyl-[acyl-carrier protein] reductase beta subunit (CBR4, K11539): human CBR4

[References]
Venkatesan R et al. Insights into mitochondrial fatty acid synthesis from the structure of heterotetrameric 3-ketoacyl-ACP reductase/3R-hydroxyacyl-CoA dehydrogenase. Nat Commun 5:4805 (2014) PMID:25203508
Hiltunen JK et al. 17B-hydroxysteroid dehydrogenases as acyl thioester metabolizing enzymes. Mol Cell Endocrinol 489:107-118 (2019) PMID:30508570
